A compound

Properties:
* Formula: C3H5NOS3R2

Reactions:
* this compound + 6 Ferricytochrome c + 3 H2O <=> [SoxY protein]-S-sulfosulfanyl-L-cysteine + 6 Ferrocytochrome c + 6 H+ (R11971, EC 1.8.2.6)
* [SoxY protein]-S-(2-sulfodisulfanyl)-L-cysteine + H2O <=> this compound + Sulfate (R12097, EC 3.1.6.20)

Name of this compound: [SoxY protein]-S-disulfanyl-L-cysteine
KEGG compound C21814

Comment:
* Generic compound in reaction hierarchy
